N-glycan synthesis in Homo sapiens
Subsystem of Swainston2016 - Reconstruction of human metabolic network (Recon 2.2) (BioModels MODEL1603150001), a genome-scale metabolic model of Homo sapiens. It holds 81 reactions and 24 genes.

1. farnesyltranstransferase (trans,trans,cis-geranylgeranyl diphosphate-generating), EC 2.5.1.-
   isopentenyl diphosphate(3-) + 2-trans,6-trans-farnesyl diphosphate(3-) => diphosphate(3-) + 2-cis,6-trans,10-trans-geranylgeranyl diphosphate  (cytoplasm)
   Note: EC 2.5.1.- NCD

2. geranylgeranyltransferase (uterus)
   4 isopentenyl diphosphate(3-) + 2-cis,6-trans,10-trans-geranylgeranyl diphosphate + 6 H+ => 3 diphosphate(3-) + 2 Dehydrodolichol diphosphate, human uterine homolog  (cytoplasm)

3. dehydrodolichol diphosphate phosphatase (uterus)
   H2O + Dehydrodolichol diphosphate, human uterine homolog => 2 H+ + phosphate + dehydrodolichol phosphate  (cytoplasm)
   Evidence: PMID 11425794

4. dehydrodolichol phosphate phosphatase (uterus)
   H2O + dehydrodolichol phosphate => phosphate + dehydrodolichol + 2 H+  (cytoplasm)
   Evidence: PMID 11425794

5. dehydrodolichol reductase (uterus)
   H+ + NADPH(4-) + dehydrodolichol => NADP(3-) + dolichol  (cytoplasm)
   Evidence: PMID 11425794

6. Dolichol kinase, human (uterus), EC 2.7.1.108
   CTP(4-) + dolichol => H+ + CDP(3-) + dolichyl phosphate(2-)  (cytoplasm)

7. Dolichyl-phosphate D-mannosyltransferase (uterus), EC 2.4.1.83
   dolichyl phosphate(2-) + GDP-alpha-D-mannose(2-) + H+ => dolichyl D-mannosyl phosphate + GDP(3-)  (cytoplasm)
   Evidence: PMID 11420690

8. dolichol-phosphate mannose flippase (liver)
   dolichyl D-mannosyl phosphate [cytoplasm] => dolichyl D-mannosyl phosphate [endoplasmic reticulum]
   Evidence: PMID 12137737

9. dolichyl-phosphate-mannose-glycolipid alpha-mannosyltransferase (uterus), EC 2.4.1.130
   dolichyl D-mannosyl phosphate + (alpha-D-mannosyl)(4)-beta-D-mannosyldiacetylchitobiosyldiphosphodolichol => dolichyl phosphate(2-) + (alpha-D-mannosyl)(5)-beta-D-mannosyldiacetylchitobiosyldiphosphodolichol + 2 H+  (endoplasmic reticulum)

10. Dolichol-phosphate phosphohydrolase, human (uterus), EC 3.1.3.51
   H2O + dolichyl phosphate(2-) => phosphate + dolichol  (endoplasmic reticulum)
   Evidence: PMID 11425794

11. dolichol diffusion, human (uterus)
   dolichol [endoplasmic reticulum] <=> dolichol [cytoplasm]

12. dolichol phosphate flippase (uterus)
   dolichyl phosphate(2-) [endoplasmic reticulum] => dolichyl phosphate(2-) [cytoplasm]
   Evidence: PMID 12137737

13. UDP-GlcNAc:dolichol-phosphate GlcNAc phosphotransferase (uterus), EC 2.7.8.15
   dolichyl phosphate(2-) + UDP-N-acetyl-alpha-D-glucosamine(2-) + 2 H+ => UMP(2-) + N-acetyl-D-glucosaminyldiphosphodolichol  (cytoplasm)

14. UDP-GlcNAc:N-acetyl-D-glucosaminyl diphosphodolichol N-acetyl-D-glucosaminyltransferase (uterus), EC 2.4.1.141
   UDP-N-acetyl-alpha-D-glucosamine(2-) + N-acetyl-D-glucosaminyldiphosphodolichol => H+ + UDP(3-) + N,N'-diacetylchitobiosyldiphosphodolichol  (cytoplasm)

15. GDPmannose:chitobiosyldiphosphodolichol beta-D-mannosyltransferase (uterus), EC 2.4.1.142
   GDP-alpha-D-mannose(2-) + N,N'-diacetylchitobiosyldiphosphodolichol => H+ + GDP(3-) + beta-D-mannosyldiacetylchitobiosyldiphosphodolichol  (cytoplasm)

16. Glycolipid 1,3-alpha-D-mannosyltransferase (uterus), EC 2.4.1.132
   GDP-alpha-D-mannose(2-) + beta-D-mannosyldiacetylchitobiosyldiphosphodolichol => H+ + GDP(3-) + alpha-D-mannosyl-beta-D-mannosyldiacetylchitobiosyldiphosphodolichol  (cytoplasm)

17. Glycolipid 1,6-alpha-D-mannosyltransferase (uterus)
   GDP-alpha-D-mannose(2-) + alpha-D-mannosyl-beta-D-mannosyldiacetylchitobiosyldiphosphodolichol => H+ + GDP(3-) + (alpha-D-mannosyl)2-beta-D-mannosyldiacetylchitobiosyldiphosphodolichol  (cytoplasm)

18. Glycolipid 1,2-alpha-D-mannosyltransferase (uterus), EC 2.4.1.131
   GDP-alpha-D-mannose(2-) + (alpha-D-mannosyl)2-beta-D-mannosyldiacetylchitobiosyldiphosphodolichol => H+ + GDP(3-) + (alpha-D-mannosyl)(3)-beta-D-mannosyldiacetylchitobiosyldiphosphodolichol  (cytoplasm)

19. Glycolipid 1,2-alpha-D-mannosyltransferase (uterus), EC 2.4.1.131
   GDP-alpha-D-mannose(2-) + (alpha-D-mannosyl)(3)-beta-D-mannosyldiacetylchitobiosyldiphosphodolichol => H+ + GDP(3-) + (alpha-D-mannosyl)(4)-beta-D-mannosyldiacetylchitobiosyldiphosphodolichol  (cytoplasm)

20. m4mpdol flippase
   (alpha-D-mannosyl)(4)-beta-D-mannosyldiacetylchitobiosyldiphosphodolichol [cytoplasm] => (alpha-D-mannosyl)(4)-beta-D-mannosyldiacetylchitobiosyldiphosphodolichol [endoplasmic reticulum]

21. UDPglucose:dolichyl-phosphate beta-D-glucosyltransferase (uterus), EC 2.4.1.117
   dolichyl phosphate(2-) + UDP-D-glucose(2-) + H+ => UDP(3-) + dolichyl beta-D-glucosyl phosphate  (cytoplasm)
   Evidence: PMID 10359825, 8280060

22. Dolichyl beta-D-glucosyl phosphate flippase (liver)
   dolichyl beta-D-glucosyl phosphate [cytoplasm] => dolichyl beta-D-glucosyl phosphate [endoplasmic reticulum]
   Evidence: PMID 12137737

23. Dolichyl-beta-D-glucosyl-phosphate dolichylphosphohydrolase (uterus), EC 3.1.4.48
   H2O + dolichyl beta-D-glucosyl phosphate => 2 H+ + dolichyl phosphate(2-) + D-glucopyranose  (endoplasmic reticulum)
   Evidence: PMID 12137737

24. dolichyl-phosphate-glucose-glycolipid alpha-glucosyltransferase (liver)
   dolichyl beta-D-glucosyl phosphate + (alpha-D-mannosyl)(8)-beta-D-mannosyldiacetylchitobiosyldiphosphodolichol => dolichyl phosphate(2-) + alpha-D-Glucosyl-(alpha-D-mannosyl)8-beta-D-mannosyl-diacetylchitobiosyldiphosphodolichol, human liver homolog + 2 H+  (endoplasmic reticulum)
   Genes: ALG6
   Note: EC 2.4.1.- NCD

25. dolichyl-phosphate-glucose-glycolipid alpha-glucosyltransferase (liver)
   dolichyl beta-D-glucosyl phosphate + alpha-D-Glucosyl-(alpha-D-mannosyl)8-beta-D-mannosyl-diacetylchitobiosyldiphosphodolichol, human liver homolog => dolichyl phosphate(2-) + (alpha-D-Glucosyl)2-(alpha-D-mannosyl)8-beta-D-mannosyl-diacetylchitobiosyldiphosphodolichol, human liver homolog + 2 H+  (endoplasmic reticulum)
   Genes: ALG8
   Note: EC 2.4.1.- NCD

26. dolichyl-phosphate-glucose-glycolipid alpha-glucosyltransferase (liver)
   dolichyl beta-D-glucosyl phosphate + (alpha-D-Glucosyl)2-(alpha-D-mannosyl)8-beta-D-mannosyl-diacetylchitobiosyldiphosphodolichol, human liver homolog => dolichyl phosphate(2-) + (alpha-D-Glucosyl)3-(alpha-D-mannosyl)8-beta-D-mannosyl-diacetylchitobiosyldiphosphodolichol, human liver homolog + 2 H+  (endoplasmic reticulum)
   Genes: ALG10
   Note: EC 2.4.1.- NCD

27. dolichyl-phosphate-glucose-glycolipid alpha-glucosyltransferase (uterus)
   dolichyl beta-D-glucosyl phosphate + (alpha-D-mannosyl)(8)-beta-D-mannosyldiacetylchitobiosyldiphosphodolichol => dolichyl phosphate(2-) + alpha-D-Glucosyl-(alpha-D-mannosyl)8-beta-D-mannosyl-diacetylchitobiosyldiphosphodolichol + 2 H+  (endoplasmic reticulum)
   Evidence: PMID 10359825
   Note: EC 2.4.1.- NCD

28. dolichyl-phosphate-glucose-glycolipid alpha-glucosyltransferase (uterus)
   dolichyl beta-D-glucosyl phosphate + alpha-D-Glucosyl-(alpha-D-mannosyl)8-beta-D-mannosyl-diacetylchitobiosyldiphosphodolichol => dolichyl phosphate(2-) + (alpha-D-Glucosyl)2-(alpha-D-mannosyl)8-beta-D-mannosyl-diacetylchitobiosyldiphosphodolichol + 2 H+  (endoplasmic reticulum)
   Note: EC 2.4.1.- NCD

29. dolichyl-phosphate-glucose-glycolipid alpha-glucosyltransferase (uterus)
   dolichyl beta-D-glucosyl phosphate + (alpha-D-Glucosyl)2-(alpha-D-mannosyl)8-beta-D-mannosyl-diacetylchitobiosyldiphosphodolichol => dolichyl phosphate(2-) + (alpha-D-Glucosyl)3-(alpha-D-mannosyl)8-beta-D-mannosyl-diacetylchitobiosyldiphosphodolichol + 2 H+  (endoplasmic reticulum)
   Note: EC 2.4.1.- NCD

30. Dolichyl-diphosphooligosaccharide:protein-L-asparagine oligopolysaccharidotransferase (uterus), EC 2.4.1.119
   protein-linked asparagine residue (N-glycosylation site) + (alpha-D-Glucosyl)3-(alpha-D-mannosyl)8-beta-D-mannosyl-diacetylchitobiosyldiphosphodolichol => (alpha-D-Glucosyl)3-(alpha-D-mannosyl)8-beta-D-mannosyl-diacetylchitobiosyl-L-asparagine (protein) + dolichyl diphosphate  (endoplasmic reticulum)
   Evidence: PMID 8413235, 9367678

31. Dolichyl-diphosphate phosphohydrolase, human (uterus), EC 3.6.1.43
   H2O + dolichyl diphosphate => 4 H+ + dolichyl phosphate(2-) + phosphate  (endoplasmic reticulum)
   Evidence: PMID 12137737

32. mannosyl-oligosaccharide glucosidase, endoplasmic reticulum, EC 3.2.1.106
   H2O + (alpha-D-Glucosyl)3-(alpha-D-mannosyl)8-beta-D-mannosyl-diacetylchitobiosyl-L-asparagine (protein) => D-glucopyranose + (alpha-D-Glucosyl)2-(alpha-D-mannosyl)8-beta-D-mannosyl-diacetylchitobiosyl-L-asparagine (protein)  (endoplasmic reticulum)
   Genes: MOGS

33. mannosyl-oligosaccharide glucosidase, endoplasmic reticulum
   H2O + (alpha-D-Glucosyl)2-(alpha-D-mannosyl)8-beta-D-mannosyl-diacetylchitobiosyl-L-asparagine (protein) => D-glucopyranose + (alpha-D-Glucosyl)-(alpha-D-mannosyl)8-beta-D-mannosyl-diacetylchitobiosyl-L-asparagine (protein)  (endoplasmic reticulum)
   Genes: GANAB and BAG5
   Note: EC-3.2.1.- NCD

34. mannosidase I, endoplasmic reticulum (g1m7masnB-producing)
   H2O + (alpha-D-Glucosyl)-(alpha-D-mannosyl)8-beta-D-mannosyl-diacetylchitobiosyl-L-asparagine (protein) => glucosyl-(alpha-D-mannosyl)7-beta-D-mannosyl-diacetylchitobiosyl-L-asparagine, isoform B (protein) + D-mannose  (endoplasmic reticulum)
   Genes: MAN1B1
   Evidence: PMID 10409699, 11935292

35. mannosidase II, endoplasmic reticulum (g1m6masnB1-producing)
   H2O + glucosyl-(alpha-D-mannosyl)7-beta-D-mannosyl-diacetylchitobiosyl-L-asparagine, isoform B (protein) => glucosyl-(alpha-D-mannosyl)6-beta-D-mannosyl-diacetylchitobiosyl-L-asparagine (protein) + D-mannose  (endoplasmic reticulum)
   Evidence: PMID 11007802, 11935292

36. g1m6masnB1 endoplasmic reticulum to Golgi transport
   glucosyl-(alpha-D-mannosyl)6-beta-D-mannosyl-diacetylchitobiosyl-L-asparagine (protein) [endoplasmic reticulum] => glucosyl-(alpha-D-mannosyl)6-beta-D-mannosyl-diacetylchitobiosyl-L-asparagine (protein) [Golgi apparatus]
   Evidence: PMID 11007802

37. Endomannosidase (m5masnB1-producing), Golgi apparatus
   H2O + glucosyl-(alpha-D-mannosyl)6-beta-D-mannosyl-diacetylchitobiosyl-L-asparagine (protein) => alpha-D-glucosyl-(1->3)-beta-D-mannose + (alpha-D-mannosyl)5-beta-D-mannosyl-diacetylchitobiosyl-L-asparagine (protein)  (Golgi apparatus)

38. mannosyl-oligosaccharide 1,2-alpha-mannosidase, Golgi apparatus, EC 3.2.1.113
   H2O + (alpha-D-mannosyl)5-beta-D-mannosyl-diacetylchitobiosyl-L-asparagine (protein) => D-mannose + (alpha-D-mannosyl)4-beta-D-mannosyl-diacetylchitobiosyl-L-asparagine (protein)  (Golgi apparatus)
   Genes: MAN1C1 or MAN1A1 or MAN1A2
   Evidence: PMID 10915796, 9592125

39. alpha-1,3-mannosyl-glycoprotein 2-beta-N-acetylglucosaminyltransferase, EC 2.4.1.101
   UDP-N-acetyl-alpha-D-glucosamine(2-) + (alpha-D-mannosyl)4-beta-D-mannosyl-diacetylchitobiosyl-L-asparagine (protein) => H+ + UDP(3-) + (N-acetyl-D-glucosaminyl-(alpha-D-mannosyl)4-beta-D-mannosyl-diacetylchitobiosyl)-L-asparagine (protein)  (Golgi apparatus)
   Genes: MGAT1
   Evidence: PMID 12621063

40. mannosyl-oligosaccharide 1,3-1,6-alpha-mannosidase, EC 3.2.1.114
   2 H2O + (N-acetyl-D-glucosaminyl-(alpha-D-mannosyl)4-beta-D-mannosyl-diacetylchitobiosyl)-L-asparagine (protein) => 2 D-mannose + (N-acetyl-D-glucosaminyl-(alpha-D-mannosyl)2-beta-D-mannosyl-diacetylchitobiosyl)-L-asparagine (protein)  (Golgi apparatus)
   Genes: MAN2A1 or MAN2A2
   Evidence: PMID 8524845

41. alpha-1,6-mannosyl-glycoprotein 2-beta-N-acetylglucosaminyltransferase, EC 2.4.1.143
   UDP-N-acetyl-alpha-D-glucosamine(2-) + (N-acetyl-D-glucosaminyl-(alpha-D-mannosyl)2-beta-D-mannosyl-diacetylchitobiosyl)-L-asparagine (protein) => H+ + UDP(3-) + ((N-acetyl-D-glucosaminyl)2-(alpha-D-mannosyl)2-beta-D-mannosyl-diacetylchitobiosyl)-L-asparagine (protein)  (Golgi apparatus)
   Genes: MGAT2
   Evidence: PMID 12621063

42. glycoprotein 6-alpha-L-fucosyltransferase, EC 2.4.1.68
   GDP-L-fucose(2-) + ((N-acetyl-D-glucosaminyl)2-(alpha-D-mannosyl)2-beta-D-mannosyl-diacetylchitobiosyl)-L-asparagine (protein) + H2O => H+ + N(4)-{N-acetyl-beta-D-glucosaminyl-(1->2)-alpha-D-mannosyl-(1->3)-[N-acetyl-beta-D-glucosaminyl-(1->2)-alpha-D-mannosyl-(1->6)]-beta-D-mannosyl-(1->4)-N-acetyl-beta-D-glucosaminyl-(1->4)-[alpha-L-fucosyl-(1->6)]-N-acetyl-beta-D-glucosaminyl}-L-asparagine + GDP(3-)  (Golgi apparatus)
   Genes: FUT8
   Evidence: PMID 14514715

43. beta-N-acetylglucosaminylglycopeptide beta-1,4-galactosyltransferase, EC 2.4.1.38
   2 UDP-D-galactose(2-) + N(4)-{N-acetyl-beta-D-glucosaminyl-(1->2)-alpha-D-mannosyl-(1->3)-[N-acetyl-beta-D-glucosaminyl-(1->2)-alpha-D-mannosyl-(1->6)]-beta-D-mannosyl-(1->4)-N-acetyl-beta-D-glucosaminyl-(1->4)-[alpha-L-fucosyl-(1->6)]-N-acetyl-beta-D-glucosaminyl}-L-asparagine => 2 H+ + 2 UDP(3-) + {[galactosyl-(1,4)-N-Acetyl-glucosaminyl-(1,2)-mannosyl-(1,3)-],[N-acetyl-glucosaminyl-(1,2)-mannosyl-(1,6)-]mannosyl-(1,4)-N-acetyl-glucosaminyl-(1,4)-[fucosyl-(1,6)]-N-acetyl-glucosaminyl}asparagine + H2O  (Golgi apparatus)
   Genes: B4GALT1 or B4GALT2 or B4GALT3 or B4GALT5
   Evidence: PMID 9597550

44. beta-galactoside alpha-2,6-sialyltransferase, EC 2.4.99.1
   2 CMP-N-acetyl-beta-neuraminate(2-) + {[galactosyl-(1,4)-N-Acetyl-glucosaminyl-(1,2)-mannosyl-(1,3)-],[N-acetyl-glucosaminyl-(1,2)-mannosyl-(1,6)-]mannosyl-(1,4)-N-acetyl-glucosaminyl-(1,4)-[fucosyl-(1,6)]-N-acetyl-glucosaminyl}asparagine => 2 H+ + 2 CMP(2-) + PA6  (Golgi apparatus)
   Genes: ST6GAL1
   Evidence: PMID 8027041

45. alpha-1,3-mannosyl-glycoprotein 4-beta-N-acetylglucosaminyltransferase, EC 2.4.1.145
   UDP-N-acetyl-alpha-D-glucosamine(2-) + ((N-acetyl-D-glucosaminyl)2-(alpha-D-mannosyl)2-beta-D-mannosyl-diacetylchitobiosyl)-L-asparagine (protein) => H+ + UDP(3-) + ((N-acetyl-D-glucosaminyl)3-(alpha-D-mannosyl)2-beta-D-mannosyl-diacetylchitobiosyl)-L-asparagine (protein)  (Golgi apparatus)
   Genes: MGAT4A or MGAT4B
   Evidence: PMID 10024668, 10372966

46. alpha-1,6-mannosyl-glycoprotein 6-beta-N-acetylglucosaminyltransferase, EC 2.4.1.155
   UDP-N-acetyl-alpha-D-glucosamine(2-) + ((N-acetyl-D-glucosaminyl)3-(alpha-D-mannosyl)2-beta-D-mannosyl-diacetylchitobiosyl)-L-asparagine (protein) => H+ + UDP(3-) + ((N-acetyl-D-glucosaminyl)4-(alpha-D-mannosyl)2-beta-D-mannosyl-diacetylchitobiosyl)-L-asparagine (protein)  (Golgi apparatus)
   Genes: MGAT5

47. alpha-1,6-mannosyl-glycoprotein 4-beta-N-acetylglucosaminyltransferase, EC 2.4.1.201
   UDP-N-acetyl-alpha-D-glucosamine(2-) + ((N-acetyl-D-glucosaminyl)4-(alpha-D-mannosyl)2-beta-D-mannosyl-diacetylchitobiosyl)-L-asparagine (protein) => H+ + UDP(3-) + ((N-acetyl-D-glucosaminyl)5-(alpha-D-mannosyl)2-beta-D-mannosyl-diacetylchitobiosyl)-L-asparagine (protein)  (Golgi apparatus)

48. beta-1,4-mannosyl-glycoprotein 4-beta-N-acetylglucosaminyltransferase, EC 2.4.1.144
   UDP-N-acetyl-alpha-D-glucosamine(2-) + ((N-acetyl-D-glucosaminyl)2-(alpha-D-mannosyl)2-beta-D-mannosyl-diacetylchitobiosyl)-L-asparagine (protein) => H+ + UDP(3-) + N-Acetyl-beta-D-glucosaminyl-1,2-alpha-D-mannosyl-1,3-(N-acetyl-beta-D-glucosaminyl-1,2-alpha-D-mannosyl-1,6)-(N-acetyl-beta-D-glucosaminyl-1,4)-beta-D-mannosyl-1,4-N-acetyl-beta-D-glucosaminyl-R  (Golgi apparatus)
   Genes: MGAT3

49. g1m7masnC endoplasmic reticulum to Golgi transport
   glucosyl-(alpha-D-mannosyl)7-beta-D-mannosyl-diacetylchitobiosyl-L-asparagine, isoform B (protein) [endoplasmic reticulum] => glucosyl-(alpha-D-mannosyl)7-beta-D-mannosyl-diacetylchitobiosyl-L-asparagine, isoform B (protein) [Golgi apparatus]
   Evidence: PMID 11007802

50. Endomannosidase (m6masnB2-producing), Golgi apparatus
   H2O + glucosyl-(alpha-D-mannosyl)7-beta-D-mannosyl-diacetylchitobiosyl-L-asparagine, isoform B (protein) => alpha-D-glucosyl-(1->3)-beta-D-mannose + (alpha-D-mannosyl)6-beta-D-mannosyl-diacetylchitobiosyl-L-asparagine (protein)  (Golgi apparatus)

51. mannosyl-oligosaccharide 1,2-alpha-mannosidase, Golgi apparatus, EC 3.2.1.113
   H2O + (alpha-D-mannosyl)6-beta-D-mannosyl-diacetylchitobiosyl-L-asparagine (protein) => (alpha-D-mannosyl)5-beta-D-mannosyl-diacetylchitobiosyl-L-asparagine (protein) + D-mannose  (Golgi apparatus)
   Genes: MAN1C1 or MAN1A1 or MAN1A2
   Evidence: PMID 10915796, 9592125

52. mannosyl-oligosaccharide 1,2-alpha-mannosidase, Golgi apparatus, EC 3.2.1.113
   H2O + (alpha-D-mannosyl)6-beta-D-mannosyl-diacetylchitobiosyl-L-asparagine (protein) => D-mannose + (alpha-D-mannosyl)5-beta-D-mannosyl-diacetylchitobiosyl-L-asparagine (protein)  (Golgi apparatus)
   Genes: MAN1C1 or MAN1A1 or MAN1A2
   Evidence: PMID 10915796, 9592125

53. mannosyl-oligosaccharide 1,2-alpha-mannosidase, Golgi apparatus, EC 3.2.1.113
   H2O + (alpha-D-mannosyl)5-beta-D-mannosyl-diacetylchitobiosyl-L-asparagine (protein) => D-mannose + (alpha-D-mannosyl)4-beta-D-mannosyl-diacetylchitobiosyl-L-asparagine (protein)  (Golgi apparatus)
   Genes: MAN1C1 or MAN1A1 or MAN1A2
   Evidence: PMID 10915796, 9592125

54. mannosidase II, endoplasmic reticulum (g1m7masnC-producing)
   H2O + (alpha-D-Glucosyl)-(alpha-D-mannosyl)8-beta-D-mannosyl-diacetylchitobiosyl-L-asparagine (protein) => glucosyl-(alpha-D-mannosyl)7-beta-D-mannosyl-diacetylchitobiosyl-L-asparagine, isoform C (protein) + D-mannose  (endoplasmic reticulum)
   Evidence: PMID 11007802, 11935292

55. mannosidase I, endoplasmic reticulum (g1m6masnB1-producing)
   H2O + glucosyl-(alpha-D-mannosyl)7-beta-D-mannosyl-diacetylchitobiosyl-L-asparagine, isoform C (protein) => glucosyl-(alpha-D-mannosyl)6-beta-D-mannosyl-diacetylchitobiosyl-L-asparagine (protein) + D-mannose  (endoplasmic reticulum)
   Genes: MAN1B1
   Evidence: PMID 10409699, 11007802, 11935292

56. g1m7masnC endoplasmic reticulum to Golgi transport
   glucosyl-(alpha-D-mannosyl)7-beta-D-mannosyl-diacetylchitobiosyl-L-asparagine, isoform C (protein) [endoplasmic reticulum] => glucosyl-(alpha-D-mannosyl)7-beta-D-mannosyl-diacetylchitobiosyl-L-asparagine, isoform C (protein) [Golgi apparatus]
   Evidence: PMID 11007802

57. Endomannosidase (m6masnC-producing), Golgi apparatus
   H2O + glucosyl-(alpha-D-mannosyl)7-beta-D-mannosyl-diacetylchitobiosyl-L-asparagine, isoform C (protein) => alpha-D-glucosyl-(1->3)-beta-D-mannose + (alpha-D-mannosyl)6-beta-D-mannosyl-diacetylchitobiosyl-L-asparagine (protein)  (Golgi apparatus)
   Evidence: PMID 11007802

58. mannosyl-oligosaccharide 1,2-alpha-mannosidase, Golgi apparatus, EC 3.2.1.113
   H2O + (alpha-D-mannosyl)6-beta-D-mannosyl-diacetylchitobiosyl-L-asparagine (protein) => D-mannose + (alpha-D-mannosyl)5-beta-D-mannosyl-diacetylchitobiosyl-L-asparagine (protein)  (Golgi apparatus)
   Genes: MAN1C1 or MAN1A1 or MAN1A2
   Evidence: PMID 10915796, 9592125

59. mannosyl-oligosaccharide 1,2-alpha-mannosidase, Golgi apparatus, EC 3.2.1.113
   H2O + (alpha-D-mannosyl)5-beta-D-mannosyl-diacetylchitobiosyl-L-asparagine (protein) => D-mannose + (alpha-D-mannosyl)4-beta-D-mannosyl-diacetylchitobiosyl-L-asparagine (protein)  (Golgi apparatus)
   Genes: MAN1C1 or MAN1A1 or MAN1A2
   Evidence: PMID 10915796, 9592125

60. mannosyl-oligosaccharide glucosidase, endoplasmic reticulum
   H2O + (alpha-D-Glucosyl)-(alpha-D-mannosyl)8-beta-D-mannosyl-diacetylchitobiosyl-L-asparagine (protein) => D-glucopyranose + (alpha-D-mannosyl)8-beta-D-mannosyl-diacetylchitobiosyl-L-asparagine (protein)  (endoplasmic reticulum)
   Genes: GANAB and BAG5
   Note: EC-3.2.1.- NCD

61. mannosyl-oligosaccharide 1,2-alpha-mannosidase, endoplasmic reticulum, EC 3.2.1.113
   H2O + (alpha-D-mannosyl)8-beta-D-mannosyl-diacetylchitobiosyl-L-asparagine (protein) => (alpha-D-mannosyl)7-beta-D-mannosyl-diacetylchitobiosyl-L-asparagine, isoform B (protein) + D-mannose  (endoplasmic reticulum)
   Genes: MAN1B1
   Evidence: PMID 10409699, 9592125

62. m7masnB transport from endoplasmic reticulum to Golgi apparatus
   (alpha-D-mannosyl)7-beta-D-mannosyl-diacetylchitobiosyl-L-asparagine, isoform B (protein) [endoplasmic reticulum] => (alpha-D-mannosyl)7-beta-D-mannosyl-diacetylchitobiosyl-L-asparagine, isoform B (protein) [Golgi apparatus]

63. mannosyl-oligosaccharide 1,2-alpha-mannosidase, Golgi apparatus, EC 3.2.1.113
   H2O + (alpha-D-mannosyl)7-beta-D-mannosyl-diacetylchitobiosyl-L-asparagine, isoform B (protein) => D-mannose + (alpha-D-mannosyl)6-beta-D-mannosyl-diacetylchitobiosyl-L-asparagine (protein)  (Golgi apparatus)
   Genes: MAN1C1 or MAN1A1 or MAN1A2
   Evidence: PMID 10915796, 9592125

64. mannosyl-oligosaccharide 1,2-alpha-mannosidase, Golgi apparatus, EC 3.2.1.113
   H2O + (alpha-D-mannosyl)6-beta-D-mannosyl-diacetylchitobiosyl-L-asparagine (protein) => (alpha-D-mannosyl)5-beta-D-mannosyl-diacetylchitobiosyl-L-asparagine (protein) + D-mannose  (Golgi apparatus)
   Genes: MAN1C1 or MAN1A1 or MAN1A2
   Evidence: PMID 10915796, 9592125

65. mannosyl-oligosaccharide 1,2-alpha-mannosidase, Golgi apparatus, EC 3.2.1.113
   H2O + (alpha-D-mannosyl)7-beta-D-mannosyl-diacetylchitobiosyl-L-asparagine, isoform B (protein) => (alpha-D-mannosyl)6-beta-D-mannosyl-diacetylchitobiosyl-L-asparagine (protein) + D-mannose  (Golgi apparatus)
   Genes: MAN1C1 or MAN1A1 or MAN1A2
   Evidence: PMID 10915796, 9592125

66. m8masn transport from ER to Golgi apparatus
   (alpha-D-mannosyl)8-beta-D-mannosyl-diacetylchitobiosyl-L-asparagine (protein) [endoplasmic reticulum] => (alpha-D-mannosyl)8-beta-D-mannosyl-diacetylchitobiosyl-L-asparagine (protein) [Golgi apparatus]
   Evidence: PMID 11007802

67. mannosyl-oligosaccharide 1,2-alpha-mannosidase, Golgi apparatus, EC 3.2.1.113
   H2O + (alpha-D-mannosyl)8-beta-D-mannosyl-diacetylchitobiosyl-L-asparagine (protein) => (alpha-D-mannosyl)7-beta-D-mannosyl-diacetylchitobiosyl-L-asparagine, isoform A (protein) + D-mannose  (Golgi apparatus)
   Genes: MAN1C1 or MAN1A1 or MAN1A2
   Evidence: PMID 10915796, 9592125

68. mannosyl-oligosaccharide 1,2-alpha-mannosidase, Golgi apparatus, EC 3.2.1.113
   H2O + (alpha-D-mannosyl)7-beta-D-mannosyl-diacetylchitobiosyl-L-asparagine, isoform A (protein) => D-mannose + (alpha-D-mannosyl)6-beta-D-mannosyl-diacetylchitobiosyl-L-asparagine (protein)  (Golgi apparatus)
   Genes: MAN1C1
   Evidence: PMID 10915796

69. mannosyl-oligosaccharide 1,2-alpha-mannosidase, Golgi apparatus, EC 3.2.1.113
   H2O + (alpha-D-mannosyl)6-beta-D-mannosyl-diacetylchitobiosyl-L-asparagine (protein) => D-mannose + (alpha-D-mannosyl)5-beta-D-mannosyl-diacetylchitobiosyl-L-asparagine (protein)  (Golgi apparatus)
   Genes: MAN1C1
   Evidence: PMID 10915796

70. mannosyl-oligosaccharide 1,2-alpha-mannosidase, Golgi apparatus, EC 3.2.1.113
   H2O + (alpha-D-mannosyl)7-beta-D-mannosyl-diacetylchitobiosyl-L-asparagine, isoform A (protein) => (alpha-D-mannosyl)6-beta-D-mannosyl-diacetylchitobiosyl-L-asparagine (protein) + D-mannose  (Golgi apparatus)
   Genes: MAN1C1 or MAN1A1 or MAN1A2
   Evidence: PMID 10915796, 9592125

71. mannosyl-oligosaccharide 1,2-alpha-mannosidase, Golgi apparatus, EC 3.2.1.113
   H2O + (alpha-D-mannosyl)8-beta-D-mannosyl-diacetylchitobiosyl-L-asparagine (protein) => D-mannose + (alpha-D-mannosyl)7-beta-D-mannosyl-diacetylchitobiosyl-L-asparagine, isoform C (protein)  (Golgi apparatus)
   Genes: MAN1C1 or MAN1A1 or MAN1A2
   Evidence: PMID 10915796, 9592125

72. mannosyl-oligosaccharide 1,2-alpha-mannosidase, Golgi apparatus, EC 3.2.1.113
   H2O + (alpha-D-mannosyl)7-beta-D-mannosyl-diacetylchitobiosyl-L-asparagine, isoform C (protein) => (alpha-D-mannosyl)6-beta-D-mannosyl-diacetylchitobiosyl-L-asparagine (protein) + D-mannose  (Golgi apparatus)
   Genes: MAN1C1 or MAN1A1 or MAN1A2
   Evidence: PMID 10915796, 9592125

73. g1m8masn transport from endoplasmic reticulum to Golgi apparatus
   (alpha-D-Glucosyl)-(alpha-D-mannosyl)8-beta-D-mannosyl-diacetylchitobiosyl-L-asparagine (protein) [endoplasmic reticulum] => (alpha-D-Glucosyl)-(alpha-D-mannosyl)8-beta-D-mannosyl-diacetylchitobiosyl-L-asparagine (protein) [Golgi apparatus]

74. Endomannosidase (glc1man-producing), Golgi apparatus
   H2O + (alpha-D-Glucosyl)-(alpha-D-mannosyl)8-beta-D-mannosyl-diacetylchitobiosyl-L-asparagine (protein) => alpha-D-glucosyl-(1->3)-beta-D-mannose + (alpha-D-mannosyl)7-beta-D-mannosyl-diacetylchitobiosyl-L-asparagine, isoform A (protein)  (Golgi apparatus)
   Evidence: PMID 11007802, 12770767

75. g2m8masn transport from endoplasmic reticulum to Golgi apparatus
   (alpha-D-Glucosyl)2-(alpha-D-mannosyl)8-beta-D-mannosyl-diacetylchitobiosyl-L-asparagine (protein) [endoplasmic reticulum] => (alpha-D-Glucosyl)2-(alpha-D-mannosyl)8-beta-D-mannosyl-diacetylchitobiosyl-L-asparagine (protein) [Golgi apparatus]

76. Endomannosidase (glc2man-producing), Golgi apparatus
   H2O + (alpha-D-Glucosyl)2-(alpha-D-mannosyl)8-beta-D-mannosyl-diacetylchitobiosyl-L-asparagine (protein) => (alpha-D-mannosyl)7-beta-D-mannosyl-diacetylchitobiosyl-L-asparagine, isoform A (protein) + (2)[glucose-1,3]-mannose oligosaccharide  (Golgi apparatus)
   Evidence: PMID 11007802, 12770767

77. g3m8masn transport from endoplasmic reticulum to Golgi apparatus
   (alpha-D-Glucosyl)3-(alpha-D-mannosyl)8-beta-D-mannosyl-diacetylchitobiosyl-L-asparagine (protein) [endoplasmic reticulum] => (alpha-D-Glucosyl)3-(alpha-D-mannosyl)8-beta-D-mannosyl-diacetylchitobiosyl-L-asparagine (protein) [Golgi apparatus]
   Evidence: PMID 11007802

78. Endomannosidase (glc3man-producing), Golgi apparatus
   H2O + (alpha-D-Glucosyl)3-(alpha-D-mannosyl)8-beta-D-mannosyl-diacetylchitobiosyl-L-asparagine (protein) => (alpha-D-mannosyl)7-beta-D-mannosyl-diacetylchitobiosyl-L-asparagine, isoform A (protein) + glucose-1,2-(2)[glucose-1,3]-mannose oligosaccharide  (Golgi apparatus)
   Evidence: PMID 11007802, 12770767

79. dolichyl-phosphate-mannose-glycolipid alpha-mannosyltransferase (uterus), EC 2.4.1.130
   dolichyl D-mannosyl phosphate + (alpha-D-mannosyl)(5)-beta-D-mannosyldiacetylchitobiosyldiphosphodolichol => dolichyl phosphate(2-) + (alpha-D-mannosyl)(6)-beta-D-mannosyldiacetylchitobiosyldiphosphodolichol + 2 H+  (endoplasmic reticulum)

80. dolichyl-phosphate-mannose-glycolipid alpha-mannosyltransferase (uterus), EC 2.4.1.130
   dolichyl D-mannosyl phosphate + (alpha-D-mannosyl)(6)-beta-D-mannosyldiacetylchitobiosyldiphosphodolichol => dolichyl phosphate(2-) + (alpha-D-mannosyl)(7)-beta-D-mannosyldiacetylchitobiosyldiphosphodolichol + 2 H+  (endoplasmic reticulum)

81. dolichyl-phosphate-mannose-glycolipid alpha-mannosyltransferase (uterus), EC 2.4.1.130
   dolichyl D-mannosyl phosphate + (alpha-D-mannosyl)(7)-beta-D-mannosyldiacetylchitobiosyldiphosphodolichol => dolichyl phosphate(2-) + (alpha-D-mannosyl)(8)-beta-D-mannosyldiacetylchitobiosyldiphosphodolichol + 2 H+  (endoplasmic reticulum)